1-(3,4-dihydroxyphenyl)-3-(3-C-glucosyl-2,4,6-trihydroxyphenyl)propane-1,3-dione (cpd32383) in ModelSEED biochemistry

formula C21H22O12, charge 0, mass 465.39; SMILES O=C(CC(=O)c1c(O)cc(O)c([C@@H]2O[C@H](CO)[C@@H](O)[C@H](O)[C@H]2O)c1O)c1ccc(O)c(O)c1; InChIKey XAPBOCJASKMWEF-VJXVFPJBSA-N

Synonyms: 6C-alpha-D-glucosyl-2-hydroxyeriodictyol; 6C-beta-D-glucosyl-2-hydroxyeriodictyol; 8C-beta-D-glucosyl-2-hydroxyeriodictyol

MetaCyc 6C-Glc-2-hydroxyeriodictyol

Formed in:
- UDP-glucose + 1-(3,4-dihydroxyphenyl)-3-(2,4,6-trihydroxyphenyl)propane-1,3-dione => UDP + H+ + 1-(3,4-dihydroxyphenyl)-3-(3-C-glucosyl-2,4,6-trihydroxyphenyl)propane-1,3-dione (rxn47922)
- UDP-glucose + 2-hydroxyeriodictyol => UDP + H+ + 1-(3,4-dihydroxyphenyl)-3-(3-C-glucosyl-2,4,6-trihydroxyphenyl)propane-1,3-dione (rxn48354)
Consumed in:
- 1-(3,4-dihydroxyphenyl)-3-(3-C-glucosyl-2,4,6-trihydroxyphenyl)propane-1,3-dione <=> H2O + 2 H+ + Orientin (rxn40875, EC 4.2.1.M14)